One subsystem of OptFlux repository model iFap484, a genome-scale metabolic model of Faecalibacterium prausnitzii: 1 reaction.

Boundary reactions, boundary, closed by default: Lactose_C12H22O11.

Subsystem: Lactose/Exchange